RHEA:49096: anaerobic magnesium-protoporphyrin IX monomethyl ester cyclase

Enzyme classification: EC 1.21.98.3, anaerobic magnesium-protoporphyrin IX monomethyl ester cyclase
Equation: Mg-protoporphyrin IX 13-monomethyl ester + 3 S-adenosyl-L-methionine + H2O = 3,8-divinyl protochlorophyllide a + 3 5'-deoxyadenosine + 3 L-methionine + 4 H(+)
Participants:
- Mg-protoporphyrin IX 13-monomethyl ester [magnesium protoporphyrin 13-monomethyl ester(1−)]: CHEBI:60491; formula C35H33MgN4O4, charge -1; SMILES C=CC1=C(C)C2=[N+]3C1=Cc1c(C)c(CCC(=O)OC)c4n1[Mg-2]31n3c(c(C)c(C=C)c3=C2)=CC2=[N+]1C(=C4)C(CCC(=O)[O-])=C2C
- H2O [water]: CHEBI:15377; formula H2O, charge 0; SMILES O
- 3 x S-adenosyl-L-methionine [S-adenosyl-L-methionine zwitterion]: CHEBI:59789; formula C15H23N6O5S, charge 1; SMILES C[S+](CC[C@H]([NH3+])C(=O)[O-])C[C@H]1O[C@@H](n2cnc3c(N)ncnc32)[C@H](O)[C@@H]1O
- 3,8-divinyl protochlorophyllide a [2,4-divinyl protochlorophyllide a(2−)]: CHEBI:58632; formula C35H28MgN4O5, charge -2; SMILES C=CC1=C(C)C2=[N+]3C1=Cc1c(C)c4c5n1[Mg-2]31n3c(c(C)c(C=C)c3=C2)=CC2=[N+]1C(=C5[C-](C(=O)OC)C4=O)C(CCC(=O)[O-])=C2C
- 3 x 5'-deoxyadenosine: CHEBI:17319; formula C10H13N5O3, charge 0; SMILES C[C@H]1O[C@@H](n2cnc3c(N)ncnc32)[C@H](O)[C@@H]1O
- 3 x L-methionine [L-methionine zwitterion]: CHEBI:57844; formula C5H11NO2S, charge 0; SMILES CSCC[C@H]([NH3+])C(=O)[O-]
- 4 x H(+) [hydron]: CHEBI:15378; formula H, charge 1; SMILES [H+]
Reaction SMILES (left to right): C=CC1=C(C)/C2=C/C3=[N+]4C(=CC5=C(CCC(=O)OC)C(C)=C6/C=C7/C(C=C)=C(C)C8=[N+]7[Mg-2]4(N56)N2/C1=C\8)C(CCC(=O)[O-])=C3C.C[S+](CC[C@H]([NH3+])C(=O)[O-])C[C@H]1O[C@@H](N2C=NC3=C2N=CN=C3N)[C@H](O)[C@@H]1O.C[S+](CC[C@H]([NH3+])C(=O)[O-])C[C@H]1O[C@@H](N2C=NC3=C2N=CN=C3N)[C@H](O)[C@@H]1O.C[S+](CC[C@H]([NH3+])C(=O)[O-])C[C@H]1O[C@@H](N2C=NC3=C2N=CN=C3N)[C@H](O)[C@@H]1O.[H]O[H]>>C=CC1=C(C)/C2=C/C3=[N+]4C(=C5C6=C(C(=O)[C-]5C(=O)OC)/C(C)=C5/C=C7/C(C=C)=C(C)C8=[N+]7[Mg-2]4(N65)N2/C1=C\8)C(CCC(=O)[O-])=C3C.C[C@H]1O[C@@H](N2C=NC3=C(N)N=CN=C32)[C@H](O)[C@@H]1O.C[C@H]1O[C@@H](N2C=NC3=C(N)N=CN=C32)[C@H](O)[C@@H]1O.C[C@H]1O[C@@H](N2C=NC3=C(N)N=CN=C32)[C@H](O)[C@@H]1O.CSCC[C@H]([NH3+])C(=O)[O-].CSCC[C@H]([NH3+])C(=O)[O-].CSCC[C@H]([NH3+])C(=O)[O-].[H+].[H+].[H+].[H+]
Status: approved, chemically balanced.
Cross-references: MetaCyc RXN-13852; KEGG R11494
Comment: Multi-step reaction: RHEA:49100, RHEA:49104 and RHEA:49108.

Enzymes curated in Swiss-Prot (4 proteins, 4 organisms):
- Rhodobacter capsulatus (strain ATCC BAA-309 / NBRC 16581 / SB1003): bchE, Anaerobic magnesium-protoporphyrin IX monomethyl ester cyclase (P26168; experimental; PMID:10841582)
- Cereibacter sphaeroides (strain ATCC 17023 / DSM 158 / JCM 6121 / CCUG 31486 / LMG 2827 / NBRC 12203 / NCIMB 8253 / ATH 2.4.1.) (Rhodobacter sphaeroides): bchE, Anaerobic magnesium-protoporphyrin IX monomethyl ester cyclase (Q9RFD3; by similarity)
- Rubrivivax gelatinosus (Rhodocyclus gelatinosus) (Rhodopseudomonas gelatinosa): bchE, Anaerobic magnesium-protoporphyrin IX monomethyl ester cyclase (Q7X2C7; curator inference; PMID:14617630)
- Synechocystis sp. (strain ATCC 27184 / PCC 6803 / Kazusa): bchE, Anaerobic magnesium-protoporphyrin IX monomethyl ester cyclase (Q55373; by similarity)

Literature: PMID:14617630, PMID:19297239, PMID:10841582, PMID:2203738
